Organism: Homo sapiens
Type: enzyme
Location: Endoplasmic reticulum membrane; Multi-pass membrane protein (Probable)
General function: Carbohydrate transport and metabolism
Specific function: Probable acetyl-CoA transporter necessary for O-acetylation of gangliosides.
Domains: Acatn (PF13000)

## Associated metabolites
Acetyl-CoA

## Pathways
Glycosphingolipid biosynthesis - ganglio series (map00604)

## Gene Ontology
Biological process: transmembrane transport; cell death
Cellular component: endoplasmic reticulum membrane; Golgi membrane; integral to plasma membrane
Component: cell part; membrane
Molecular function: acetyl-CoA transporter activity

## References
PMID 14702039, PMID 15489334, PMID 18691976, PMID 16959974, PMID 9096318, PMID 19061983

Protein: Acetyl-coenzyme A transporter 1 (gene SLC33A1, UniProt O00400, HMDBP03038, locus 3q25.31); also called AT-1, Acetyl-CoA transporter 1, Solute carrier family 33 member 1